decay accelerating factor
KEGG ortholog K04006
Symbol: DAF, CD55

[Pathways]
- Complement and coagulation cascades (map04610)
- Hematopoietic cell lineage (map04640)
- Viral myocarditis (map05416)

[Diseases]
- Complement regulatory protein defects (H00106)
- Complement hyperactivation, angiopathic thrombosis, and protein-losing enteropathy (H02904)

[Functional classification]
- KEGG Orthology (KO) > Brite Hierarchies > Protein families: signaling and cellular processes > Exosome
- KEGG Orthology (KO) > Brite Hierarchies > Protein families: signaling and cellular processes > CD molecules
- KEGG Orthology (KO) > Brite Hierarchies > Protein families: signaling and cellular processes > Glycosylphosphatidylinositol (GPI)-anchored proteins
- Exosome > Exosomal proteins > Exosomal proteins of haemopoietic cells  (B-cell, T-cell, DC-cell, reticulocyte, and mast cell)
- Exosome > Exosomal proteins > Exosomal proteins of other body fluids (saliva and urine)
- Exosome > Exosomal proteins > Exosomal proteins of colorectal cancer cells
- CD molecules > Proteins
- Glycosylphosphatidylinositol (GPI)-anchored proteins > Antigens

[Genes in model organisms]
- Homo sapiens (human): CD55
- Mus musculus (house mouse): Cd55, Cd55b
- Rattus norvegicus (rat): Cd55

[References]
- Caras IW et al. Cloning of decay-accelerating factor suggests novel use of splicing to generate two proteins. Nature 325:545-9 (1987) PMID:2433596
- Ward T et al. Decay-accelerating factor CD55 is identified as the receptor for echovirus 7 using CELICS, a rapid immuno-focal cloning method. EMBO J 13:5070-4 (1994) PMID:7525274
